Organism: Thermotoga naphthophila RKU-10
Source: RegPrecise 3
Regulator type: RNA regulatory element
Size: 5 genes in 1 operons
Method: comparative genomics reconstruction; positions are relative to the first gene's start codon

Regulated operons:
Operon ribD-ribE-ribBA-ribH-Tnap_1003
  Element: AACGCTCTCGGGGCA... at -180 (score 115.1)
  ribD (Tnap_0999): Diaminohydroxyphosphoribosylaminopyrimidine deaminase (EC 3.5.4.26) / 5-amino-6-(5-phosphoribosylamino)uracil reductase (EC 1.1.1.193)
  ribE (Tnap_1000): Riboflavin synthase alpha chain (EC 2.5.1.9)
  ribBA (Tnap_1001): 3,4-dihydroxy-2-butanone 4-phosphate synthase / GTP cyclohydrolase II (EC 3.5.4.25)
  ribH (Tnap_1002): 6,7-dimethyl-8-ribityllumazine synthase (EC 2.5.1.9)
  Tnap_1003: glycosyl transferase family protein

Regulon: FMN regulon
Biological process: Riboflavin biosynthesis
Effector: Flavin mononucleotide
Regulator family: RF00050
Regulog: FMN - Thermotogales
